Curated chemical-gene interactions, Comparative Toxicogenomics Database
Organism: Oncorhynchus mykiss

The compound results in decreased activity of protein:
- CYP1A (PMID 15276329)

The compound results in increased activity of protein:
- GSR (PMID 15276329)

Compound: tetrabromobisphenol A (MeSH C020806)
